New insights into the influence of myo-inositol on carbohydrate metabolism during osmoregulation in Nile tilapia (Oreochromis niloticus)
New insights into the influence of myo-inositol on carbohydrate metabolism during osmoregulation in Nile tilapia (Oreochromis niloticus). Jiahua Zhu, et al. Anim Nutr. 2022 Sep;10:86-98. PMC9124673, F8

Metabolic pathway map of the overall article. MI = myo-inositol; MIB = myo-inositol biosynthesis.
